# Spinosyn K
KEGG compound C15708

## Properties
* Formula: C40H63NO10
* Exact mass: 717.4452
* Mol weight: 717.9289
* Sequence: 0 Mtk  1 Mae  2 Mak  3 Mtk  4 Mad  5 Mak  6 Mak  7 Mad  8 Mad 9 Mad  10 Man
* Type: PK
* Organism: Saccharopolyspora spinosa
* Gene: 0-1 spnA [UP:Q9ALM6]; 2 spnB [UP:Q9ALM5]; 3-4 spnC [UP:Q9ALM4]; 5-7 spnD [UP:Q9ALM3]; 8-10 spnE [UP:Q9ALM2]

## Cross-references
* PubChem: 47205034
* ChEBI: 80040
* NIKKAJI: J850.210B
